COPPER ACTIVATION OF NFKB SIGNALING IN HEPG2 CELLS
COPPER ACTIVATION OF NF-κB SIGNALING IN HEPG2 CELLS. Matthew K. McElwee, et al. J Mol Biol. ;393(5):1013-1021. PMC2782433, F1

Pathway generated by Ingenuity Pathways Analysis software genes differentially regulated by 400µM copper in HepG2 cells. Genes that were up-regulated are in red. Genes that were down regulated are in green. Genes whose expression levels were not significantly changed are in pink. Light blue lines indicate known interactions of NFKB1. NFKB1 is outlined in blue. Gene abbreviations can be found via their Gene Cards (http://www.genecards.org)

Text mining of the figure suggests these Homo sapiens genes: ANGPT2, THBS1, NPPB, CCL20, VLDLR, MARCKS, P2RY6, GRB10, VCL, MAP3K8, SQSTM1, TTN, NFKB1, NR4A1, RELB, PLK3, KLF5, HIVEP2, MXD1, DUSP5, CRYAB, POP7
